Organism: Homo sapiens

Regulation collected from pathway and interaction resources:
NGLY1 (Peptide-N(4)-(N-acetyl-beta-glucosaminyl)asparagine amidase) activates [this gene product] [HINT, HPRD, HuRI, IntAct, Lit-BM-17, SIGNOR, SPIKE; PMID 22119785, 22575648, 33961781, 11562482, 25416956, 31515488, 32296183, 16401726, 16713569]
UBE3A (Ubiquitin-protein ligase E3A) inhibits [this gene product] [HINT, SIGNOR, Wang; PMID 10373495, 29426014]
XPA (DNA repair protein complementing XP-A cells) activates [this gene product] [SPIKE, Wang; PMID 16713569]
Signalling regulators without a cited paper, each activates [this gene product]: BTK, DDB2, ERCC2, ERCC3, ERCC5, GTF2H1, GTF2H2, GTF2H3, GTF2H4, MAPKAPK5, PIM1, RPS6KA2, STK17A, TGFBR2 [Wang]; DYRK4, MAPK1, STK38 [PhosphoNetworks, Wang]
Signalling regulators without a cited paper, each inhibits [this gene product]: SNCA [Wang]
AR (Androgen receptor) regulates transcription of [this gene product] [HTRIdb; PMID 20610535]
ESR1 (Estrogen receptor) regulates transcription of [this gene product] [HTRIdb, PAZAR, ReMap, DoRothEA confidence B; PMID 18414489]
FOXP3 (Forkhead box protein P3) regulates transcription of [this gene product] [HTRIdb; PMID 20554955]
HIF1A (Hypoxia-inducible factor 1-alpha) regulates transcription of [this gene product] [ARACNe-GTEx, HTRIdb, PAZAR, ReMap, DoRothEA confidence B; PMID 19828020]
hsa-miR-373-3p targets the mRNA of [this gene product] [miR2Disease, miRTarBase; PMID 19141645]
hsa-miR-494-3p targets the mRNA of [this gene product] [miRTarBase; PMID 24823364]
Binding partners, no direction known: ADRM1 [HPRD, SPIKE, Wang; PMID 18497817, 20059542]; ATXN3 [DOMINO, HINT, HPRD, Lit-BM-17, SPIKE; PMID 16712842, 10915768, 16713569, 19843543]; BRCA1 [DOMINO, SPIKE; PMID 16712842]; CETN2 [SPIKE; PMID 11279143, 16713569]; EEF1A1 [DOMINO, SPIKE; PMID 16712842]; MPG [HPRD, SPIKE; PMID 10854423, 16713569]; PNMA5 [HuRI, IntAct; PMID 25416956, 32296183]; PSMC2 [DOMINO, HINT, SPIKE, Wang; PMID 16712842, 28539385, 35271311, 9490418]; PSMD1 [DOMINO, SPIKE, Wang; PMID 16712842, 16713569]; PSMD14 [SPIKE, Wang; PMID 16713569]; PSMD2 [SPIKE, Wang; PMID 16713569]; PSMD4 [HINT, HPRD, HuRI, IntAct, Lit-BM-17, SPIKE, Wang; PMID 10488153, 12832454, 14585839, 16990800, 20059542, 32296183, 16713569]; PSMD6 [DOMINO, SPIKE, Wang; PMID 16424905]; PSMD7 [BioGRID, Wang; PMID 34512150]; SEM1 [HINT, Wang; PMID 24811749, 35271311]; SEM1 [HINT, Wang; PMID 24811749, 35271311]; UBA3 [DOMINO, SPIKE; PMID 16712842]; UBB [HINT, HPRD, HuRI, IntAct; PMID 17662948, 16712842, 32296183]; UBC [HINT, IntAct, Lit-BM-17, SPIKE; PMID 12832454, 20059542, 23314748, 23649778, 25752573, 28190767, 31699778, 35358511, 32296183, 16712842]; UBQLN1 [SPIKE, Wang; PMID 16713569]; USP25 [HINT, HuRI, IntAct; PMID 33961781, 35914814, 32296183]; USP5 [DOMINO, SPIKE; PMID 16712842]; VIM [DOMINO, SPIKE; PMID 16712842]; XPC [BioGRID, HINT, HPRD, IntAct, Lit-BM-17, SPIKE, Wang; PMID 10873465, 9372923, 9734359, 10488153, 11259578, 11279143, 24258024, 33961781, 34591612, 34591642, 37076618, 9164480, 9372924, 21962512, 17154534, 22431748, 16713569]; ZFAND5 [DOMINO, HINT, HPRD, SPIKE; PMID 16424905, 30254168]

Intercellular roles and location: intracellular

Target: RAD23B
Identifier: P54727
Protein name: Lysine-specific demethylase RAD23B